Organism: Homo sapiens
Category: Drug Action

Proteins:
Aquaporin-2 (AQP2, P41181); Transient receptor potential cation channel subfamily V member 5 (TRPV5, Q9NQA5); ATP-binding cassette sub-family C member 8 (ABCC8, Q09428); ATP-sensitive inward rectifier potassium channel 8 (KCNJ8, Q15842); ATP-sensitive inward rectifier potassium channel 11 (KCNJ11, Q14654); ATP-binding cassette sub-family C member 9 (ABCC9, O60706); Sodium/calcium exchanger 3 (SLC8A3, P57103); Chloride channel protein ClC-Ka (CLCNKA, P51800); Sodium/potassium-transporting ATPase subunit alpha-1 (ATP1A1, P05023); Sodium/potassium-transporting ATPase subunit alpha-2 (ATP1A2, P50993); Sodium/potassium-transporting ATPase subunit alpha-3 (ATP1A3, P13637); Sodium/potassium-transporting ATPase subunit alpha-4 (ATP1A4, Q13733); Sodium/potassium-transporting ATPase subunit beta-1 (ATP1B1, P05026); Sodium/potassium-transporting ATPase subunit beta-2 (ATP1B2, P14415); Sodium/potassium-transporting ATPase subunit beta-3 (ATP1B3, P54709); Sodium/potassium-transporting ATPase subunit gamma (FXYD2, P54710); Multidrug resistance-associated protein 4 (ABCC4, O15439); Solute carrier family 22 member 6 (SLC22A6, Q4U2R8); ATPase, (Na+)/K+ transporting, beta 4 polypeptide; Transporter

Genes in the diagram:
SLC12A3

Compounds and other labels in the diagram:
Calcium; Chloride ion; Metolazone; Potassium; Sodium; Water

Summary:
Metolazone is an oral thiazide-like diuretic drug which acts in the kidney, specifically in the distal convoluted tubule of the nephron. It is for the treatment of hypertension, alone or in combination with other antihypertensive drugs of a different class. In the distal convoluted tubule (DCT), the regulation of ions such as sodium, potassium, calcium, chloride and magnesium occur. In epithelial cells of the DCT, the basolateral membrane consists of the Na+/K+ ATPase, which pumps Na+ into the interstitium-blood area and K+ into the epithelial cell; the Na+/Ca2+ exchanger, which pumps Na+ into the cell and Ca2+ into the interstitium-blood; and the chloride transporter which transports chloride into the interstitium-blood. The apical membrane contains a calcium channel which transports calcium from the lumen into the epithelial cell, a potassium channel which transports K+ out of the epithelial cell and a Na+/Cl- cotransporter which transports Na+ and Cl- into the epithelial cell. Metolazone targets this Na+/Cl- cotransporter. Metolazone is transported from the blood into the epithelial cells, then is transported into the urine through the multidrug resistant associated protein-4. In the lumen in has access to the Na+/Cl- transporter and inhibits it preventing Na+ reabsorption. The inhibition of Na+ reabsorption results in a low cytosolic concentration of Na+ and increases the solute concentration of the lumen. This decreases the lumen-epithelial cell concentration gradient and as a result, less water would be reabsorbed from the urine. This effect is valued in conditions such as hypertension because it allows more water to be excreted in urine rather than be absorbed in the blood where it increases blood volume. Side effects such as dizziness, weakness, restlessness, headache, muscle cramps, joint pain or swelling, constipation, diarrhea, blurred vision and dry mouth can occur from taking metolazone.

References:
PMID 9048343, PMID 15509592, PMID 16120822, PMID 18768590, PMID 10945469, PMID 11549322, PMID 21671119, PMID 16554811, PMID 7716548, PMID 8595887, PMID 9573340

Pathway: Metolazone Action Pathway (SMP0123151)